# Metabolic pathways (part 10 of 40)
KEGG reference pathway map01100

Gluconeogenesis, oxaloacetate => fructose-6P (module M00003):
Step 2: Phosphoenolpyruvate <=> 2-Phospho-D-glycerate. Reaction R00658 (ENO1_2_3, ENO4), as in step 9 of module M00001.
Step 3: 2-Phospho-D-glycerate <=> 3-Phospho-D-glycerate. Reaction R01518 (PGAM, BPGM, gpmI, gpmB, apgM), as in step 8 of module M00001.
Step 4: 3-Phospho-D-glycerate <=> 3-Phospho-D-glyceroyl phosphate. Reaction R01512 (PGK), as in step 2 of module M00165.
Step 5: 3-Phospho-D-glyceroyl phosphate <=> D-Glyceraldehyde 3-phosphate. Reaction R01061 (GAPDH, gap2, GAPDHS), as in step 3 of module M00165. Alternatively: Reaction R01063 (gap2, GAPA), as in step 3 of module M00165.
Step 6: D-Glyceraldehyde 3-phosphate <=> Glycerone phosphate. Reaction R01015 (TPI), as in step 4 of module M00165.
Step 7: Glycerone phosphate + D-Glyceraldehyde 3-phosphate <=> D-Fructose 1,6-bisphosphate. Reaction R01068 (fbp, ALDO, FBA, fbaB, fructose-bisphosphate aldolase / 6-deoxy-5-ketofructose 1-phosphate synthase, fructose-bisphosphate aldolase / 2-amino-3,7-dideoxy-D-threo-hept-6-ulosonate synthase), as in step 5 of module M00165.
Step 8: D-Fructose 1,6-bisphosphate <=> D-Fructose 6-phosphate. Reaction R00762 (fbp-SEBP, fbp, glpX, FBP, fbp3, glpX-SEBP, gpm2), as in step 6 of module M00165.

Ascorbate biosynthesis, plants, fructose-6P => ascorbate (module M00114):
Step 1: D-Fructose 6-phosphate <=> D-Mannose 6-phosphate. Reaction R00772: D-Mannose 6-phosphate <=> D-Fructose 6-phosphate [EC 5.3.1.8]. Catalysed by mannose-6-phosphate isomerase (manA, MPI, K01809); glucose/mannose-6-phosphate isomerase (pgi-pmi, K15916); mannose-1-phosphate guanylyltransferase / mannose-6-phosphate isomerase (algA, xanB, K16011); mannose-6-phosphate isomerase (pmi, K28465).
Step 2: Reaction R01818: D-Mannose 6-phosphate <=> D-Mannose 1-phosphate [EC 5.4.2.8]. Catalysed by phosphomannomutase (manB, K01840); phosphomannomutase / phosphoglucomutase (pmm-pgm, K15778); mannose-1-phosphate guanylyltransferase / phosphomannomutase (K16881); phosphomannomutase (PMM, K17497).
Step 3: D-Mannose 1-phosphate <=> GDP-mannose. Reaction R00885: GTP + D-Mannose 1-phosphate <=> Diphosphate + GDP-mannose [EC 2.7.7.13]. Catalysed by mannose-1-phosphate guanylyltransferase (GMPP, K00966); mannose-1-phosphate guanylyltransferase (manC, cpsB, K00971); mannose-1-phosphate guanylyltransferase / mannose-6-phosphate isomerase (algA, xanB, K16011); mannose-1-phosphate guanylyltransferase / phosphomannomutase (K16881).
Step 4: Reaction R00889: GDP-mannose <=> GDP-L-galactose [EC 5.1.3.18]. Catalysed by GDP-D-mannose 3', 5'-epimerase (GME, K10046).
Step 5: GDP-L-galactose <=> beta-L-Galactose 1-phosphate. Reaction R07678: GDP-L-galactose + D-Mannose 1-phosphate <=> beta-L-Galactose 1-phosphate + GDP-mannose [EC 2.7.7.69]. Catalysed by GDP-L-galactose phosphorylase (VTC2_5, K14190).
Step 6: beta-L-Galactose 1-phosphate <=> L-Galactose. Reaction R07674: beta-L-Galactose 1-phosphate + H2O <=> L-Galactose + Orthophosphate [EC 3.1.3.93]. Catalysed by inositol-phosphate phosphatase / L-galactose 1-phosphate phosphatase (VTC4, K10047); inositol-phosphate phosphatase / L-galactose 1-phosphate phosphatase / histidinol-phosphatase (IMPL2, K18649).
Step 7: L-Galactose <=> L-Galactono-1,4-lactone. Reaction R07675: L-Galactose + NAD+ <=> L-Galactono-1,4-lactone + NADH + H+ [EC 1.1.1.122, 1.1.1.316]. Catalysed by D-threo-aldose 1-dehydrogenase (K00064); L-galactose dehydrogenase (GalDH, K17744); D-threo-aldose 1-dehydrogenase (HSD17B14, K28472).
Step 8: L-Galactono-1,4-lactone <=> Ascorbate. Reaction R00640: L-Galactono-1,4-lactone + 2 Ferricytochrome c <=> Ascorbate + 2 Ferrocytochrome c + 2 H+ [EC 1.3.2.3]. Catalysed by L-galactono-1,4-lactone dehydrogenase (GLDH, K00225).

Cephamycin C biosynthesis, aminoadipate + cycteine + valine => cephamycin C (module M00673):
Step 1: L-2-Aminoadipate + L-Valine + L-Cysteine <=> delta-(L-2-Aminoadipyl)-L-cysteinyl-D-valine. Reaction R04870: L-2-Aminoadipate + L-Valine + L-Cysteine + 3 ATP + H2O <=> delta-(L-2-Aminoadipyl)-L-cysteinyl-D-valine + 3 AMP + 3 Diphosphate [EC 6.3.2.26]. Catalysed by N-(5-amino-5-carboxypentanoyl)-L-cysteinyl-D-valine synthase (PCBAB, K12743).
Step 2: delta-(L-2-Aminoadipyl)-L-cysteinyl-D-valine <=> Isopenicillin N. Reaction R04872: delta-(L-2-Aminoadipyl)-L-cysteinyl-D-valine + Oxygen <=> Isopenicillin N + 2 H2O [EC 1.21.3.1]. Catalysed by isopenicillin-N synthase (PCBC, K04126).
Step 3: Reaction R04147: Isopenicillin N <=> Penicillin N [EC 5.1.1.17]. Catalysed by isopenicillin-N epimerase (cefD, K04127).
Step 4: Penicillin N <=> Deacetoxycephalosporin C. Reaction R05301: Penicillin N + 2-Oxoglutarate + Oxygen <=> Deacetoxycephalosporin C + Succinate + CO2 + H2O [EC 1.14.20.1]. Catalysed by deacetoxycephalosporin-C synthase (cefE, K12744).
Step 5: Deacetoxycephalosporin C <=> Deacetylcephalosporin C. Reaction R05229: Deacetylcephalosporin C + Succinate + CO2 <=> Deacetoxycephalosporin C + 2-Oxoglutarate + Oxygen [EC 1.14.11.26]. Catalysed by deacetoxycephalosporin-C hydroxylase (cefF, K12745).
Step 6: Deacetylcephalosporin C <=> O-Carbamoyl-deacetylcephalosporin C. Reaction R05230: Deacetylcephalosporin C + Carbamoyl phosphate <=> O-Carbamoyl-deacetylcephalosporin C + Orthophosphate [EC 2.1.3.7]. Catalysed by hydroxymethyl cephem carbamoyltransferase (cmcH, K04128).
Step 7: O-Carbamoyl-deacetylcephalosporin C <=> 7a-Hydroxy-O-carbamoyl-deacetylcephalosporin C. Reaction R05302: O-Carbamoyl-deacetylcephalosporin C + 2-Oxoglutarate + Oxygen <=> 7a-Hydroxy-O-carbamoyl-deacetylcephalosporin C + Succinate + CO2.
Step 8: 7a-Hydroxy-O-carbamoyl-deacetylcephalosporin C <=> Cephamycin C. Reaction R05303: Cephamycin C + S-Adenosyl-L-homocysteine <=> 7a-Hydroxy-O-carbamoyl-deacetylcephalosporin C + S-Adenosyl-L-methionine. Catalysed by cephamycin C biosynthesis protein (cmcI, K18062).

C5 isoprenoid biosynthesis, non-mevalonate pathway (module M00096):
Step 1: D-Glyceraldehyde 3-phosphate + Pyruvate <=> 1-Deoxy-D-xylulose 5-phosphate. Reaction R05636: Pyruvate + D-Glyceraldehyde 3-phosphate <=> 1-Deoxy-D-xylulose 5-phosphate + CO2 [EC 2.2.1.7]. Catalysed by 1-deoxy-D-xylulose-5-phosphate synthase (dxs, K01662).
Step 2: 1-Deoxy-D-xylulose 5-phosphate <=> 2-C-Methyl-D-erythritol 4-phosphate. Reaction R05688: 2-C-Methyl-D-erythritol 4-phosphate + NADP+ <=> 1-Deoxy-D-xylulose 5-phosphate + NADPH + H+ [EC 1.1.1.267]. Catalysed by 1-deoxy-D-xylulose-5-phosphate reductoisomerase (dxr, K00099).
Step 3: 2-C-Methyl-D-erythritol 4-phosphate <=> 4-(Cytidine 5'-diphospho)-2-C-methyl-D-erythritol. Reaction R05633: 2-C-Methyl-D-erythritol 4-phosphate + CTP <=> 4-(Cytidine 5'-diphospho)-2-C-methyl-D-erythritol + Diphosphate [EC 2.7.7.60]. Catalysed by 2-C-methyl-D-erythritol 4-phosphate cytidylyltransferase (ispD, K00991); 2-C-methyl-D-erythritol 4-phosphate cytidylyltransferase / 2-C-methyl-D-erythritol 2,4-cyclodiphosphate synthase (ispDF, K12506).
Step 4: 4-(Cytidine 5'-diphospho)-2-C-methyl-D-erythritol <=> 2-Phospho-4-(cytidine 5'-diphospho)-2-C-methyl-D-erythritol. Reaction R05634: 4-(Cytidine 5'-diphospho)-2-C-methyl-D-erythritol + ATP <=> 2-Phospho-4-(cytidine 5'-diphospho)-2-C-methyl-D-erythritol + ADP [EC 2.7.1.148]. Catalysed by 4-diphosphocytidyl-2-C-methyl-D-erythritol kinase (ispE, K00919).
Step 5: 2-Phospho-4-(cytidine 5'-diphospho)-2-C-methyl-D-erythritol <=> 2-C-Methyl-D-erythritol 2,4-cyclodiphosphate. Reaction R05637: 2-Phospho-4-(cytidine 5'-diphospho)-2-C-methyl-D-erythritol <=> 2-C-Methyl-D-erythritol 2,4-cyclodiphosphate + CMP [EC 4.6.1.12]. Catalysed by 2-C-methyl-D-erythritol 2,4-cyclodiphosphate synthase (ispF, K01770); 2-C-methyl-D-erythritol 4-phosphate cytidylyltransferase / 2-C-methyl-D-erythritol 2,4-cyclodiphosphate synthase (ispDF, K12506).
Step 6: 2-C-Methyl-D-erythritol 2,4-cyclodiphosphate <=> 1-Hydroxy-2-methyl-2-butenyl 4-diphosphate. Reaction R08689: 2-C-Methyl-D-erythritol 2,4-cyclodiphosphate + 2 Reduced ferredoxin <=> 1-Hydroxy-2-methyl-2-butenyl 4-diphosphate + H2O + 2 Oxidized ferredoxin [EC 1.17.7.1]. Catalysed by (E)-4-hydroxy-3-methylbut-2-enyl-diphosphate synthase (gcpE, ispG, K03526). Alternatively: Reaction R10859: 1-Hydroxy-2-methyl-2-butenyl 4-diphosphate + H2O + Oxidized flavodoxin <=> 2-C-Methyl-D-erythritol 2,4-cyclodiphosphate + Reduced flavodoxin [EC 1.17.7.3]. Catalysed by (E)-4-hydroxy-3-methylbut-2-enyl-diphosphate synthase (gcpE, ispG, K03526).
Step 7: 1-Hydroxy-2-methyl-2-butenyl 4-diphosphate <=> Isopentenyl diphosphate. Reaction R05884: 1-Hydroxy-2-methyl-2-butenyl 4-diphosphate + 2 Reduced ferredoxin + 2 H+ <=> Isopentenyl diphosphate + 2 Oxidized ferredoxin + H2O [EC 1.17.7.4]. Catalysed by 4-hydroxy-3-methylbut-2-en-1-yl diphosphate reductase (ispH, lytB, K03527).
Step 8: Isopentenyl diphosphate <=> Dimethylallyl diphosphate. Reaction R01123 (idi), as in step 11 of module M00849.

C4-dicarboxylic acid cycle, NAD - malic enzyme type (module M00171):
Step 1: Phosphoenolpyruvate <=> Oxaloacetate. Reaction R00345 (ppc), as in step 3 of module M00173.
Step 2: Oxaloacetate <=> L-Aspartate. Reaction R00355: L-Aspartate + 2-Oxoglutarate <=> Oxaloacetate + L-Glutamate [EC 2.6.1.1]. Catalysed by aspartate aminotransferase, chloroplastic (ASP5, K00811); aspartate aminotransferase (aspB, K00812); aspartate aminotransferase (aspC, K00813); aspartate aminotransferase (yhdR, K11358); aspartate aminotransferase, cytoplasmic (GOT1, AAT2, K14454); aspartate aminotransferase, mitochondrial (GOT2, K14455).
Step 3: L-Aspartate <=> Oxaloacetate. Reaction R00355 (ASP5, aspB, aspC, yhdR, GOT1, GOT2), as in step 2 of module M00171.
Step 4: Oxaloacetate <=> (S)-Malate. Reaction R00342 (mdh, MDH1, MDH2), as in step 4 of module M00173.
Step 5: (S)-Malate <=> Pyruvate. Reaction R00214: (S)-Malate + NAD+ <=> Pyruvate + CO2 + NADH + H+ [EC 1.1.1.38, 1.1.1.39]. Catalysed by malate dehydrogenase (decarboxylating) (K00028).
Step 6: Pyruvate <=> L-Alanine. Reaction R00258: L-Alanine + 2-Oxoglutarate <=> Pyruvate + L-Glutamate [EC 2.6.1.2]. Catalysed by alanine transaminase (GPT, ALT, K00814); alanine-synthesizing transaminase (alaA, K14260); glutamate--glyoxylate aminotransferase (GGAT, K14272).
Step 7: L-Alanine <=> Pyruvate. Reaction R00258 (GPT, alaA, GGAT), as in step 6 of module M00171.
Step 8: Pyruvate <=> Phosphoenolpyruvate. Reaction R00206 (ppdK), as in step 2 of module M00173.

Nogalavinone/aklavinone biosynthesis, deoxynogalonate/deoxyaklanonate => nogalavinone/aklavinone (module M00781):
Step 1: Deoxynogalonate <=> Nogalonate. Reaction R09327: Deoxynogalonate + Oxygen <=> Nogalonate + H2O [EC 1.13.12.22]. Catalysed by deoxynogalonate / 12-deoxyaklanonic acid monooxygenase (snoaB, dnrG, K15941).
Step 2: Nogalonate <=> Methyl nogalonate. Reaction R06675: Nogalonate + S-Adenosyl-L-methionine <=> Methyl nogalonate + S-Adenosyl-L-homocysteine [EC 2.1.1.-]. Catalysed by O-methyltransferase / aklanonic acid methyltransferase (snoaC, dnrC, K15942).
Step 3: Reaction R09328: Methyl nogalonate <=> Nogalaviketone [EC 5.5.1.26]. Catalysed by nogalonic acid methyl ester cyclase / aklanonic acid methyl ester cyclase (snoaL, dnrD, K15943).
Step 4: Nogalaviketone <=> Nogalavinone. Reaction R09329: Nogalaviketone + NADPH + H+ <=> Nogalavinone + NADP+ [EC 1.1.1.-]. Catalysed by nogalaviketone/aklaviketone reductase (snoaF, dnrE, K15944).
Step 5: New starting compound: 12-Deoxyaklanonic acid <=> Aklanonate. Reaction R06679: 12-Deoxyaklanonic acid + Oxygen <=> Aklanonate + H2O [EC 1.13.12.-]. Catalysed by deoxynogalonate / 12-deoxyaklanonic acid monooxygenase (snoaB, dnrG, K15941).
Step 6: Aklanonate <=> Methyl aklanonate. Reaction R06680: Aklanonate + S-Adenosyl-L-methionine <=> Methyl aklanonate + S-Adenosyl-L-homocysteine [EC 2.1.1.288]. Catalysed by O-methyltransferase / aklanonic acid methyltransferase (snoaC, dnrC, K15942).
Step 7: Reaction R06681: Methyl aklanonate <=> Aklaviketone [EC 5.5.1.23]. Catalysed by nogalonic acid methyl ester cyclase / aklanonic acid methyl ester cyclase (snoaL, dnrD, K15943).
Step 8: Aklaviketone <=> Aklavinone. Reaction R06682: Aklaviketone + NADPH + H+ <=> Aklavinone + NADP+ [EC 1.1.1.362]. Catalysed by nogalaviketone/aklaviketone reductase (snoaF, dnrE, K15944).

Tetracenomycin C/8-demethyltetracenomycin C biosynthesis, tetracenomycin F2 => tetracenomycin C/8-demethyltetracenomycin C (module M00783):
Step 1: Tetracenomycin F2 <=> Tetracenomycin F1. Reaction R06699: Tetracenomycin F2 <=> Tetracenomycin F1 + H2O [EC 4.2.1.154]. Catalysed by tetracenomycin F2 cyclase (tcmI, K15968).
Step 2: Tetracenomycin F1 <=> Tetracenomycin D3. Reaction R06700: Tetracenomycin F1 + Oxygen <=> Tetracenomycin D3 + H2O [EC 1.13.12.21]. Catalysed by tetracenomycin F1 monooxygenase (tcmH, K15969).
Step 3: Reaction R06701: Tetracenomycin D3 <=> Tetracenomycin B3. Catalysed by multifunctional cyclase / dehydratase / O-methyltransferase (tcmN, K15886).
Step 4: Reaction R06702: Tetracenomycin B3 <=> Tetracenomycin E. Catalysed by 8-O-methyltransferase (tcmO, K15970).
Step 5: Tetracenomycin E <=> Tetracenomycin A2. Reaction R06703: Tetracenomycin E + S-Adenosyl-L-methionine <=> Tetracenomycin A2 + S-Adenosyl-L-homocysteine [EC 2.1.1.-]. Catalysed by O-methyltransferase (tcmP, elmP, K15971).
Step 6: Tetracenomycin A2 <=> Tetracenomycin C. Reaction R06704: Tetracenomycin A2 + 2 Oxygen + H2O + 2 NADPH + 2 H+ <=> Tetracenomycin C + 2 NADP+ + 2 H2O [EC 1.14.13.200]. Catalysed by tetracenomycin A2 monooxygenase-dioxygenase (tcmG, elmG, K15972).
Step 7: From the product of step 3: Tetracenomycin B3 <=> Tetracenomycin B2. Reaction R06713: S-Adenosyl-L-methionine + Tetracenomycin B3 <=> S-Adenosyl-L-homocysteine + Tetracenomycin B2 [EC 2.1.1.-]. Catalysed by O-methyltransferase (tcmP, elmP, K15971).
Step 8: Tetracenomycin B2 <=> 8-Demethyltetracenomycin C. Reaction R10954: Tetracenomycin B2 + 2 Oxygen + H2O + 2 NADPH + 2 H+ <=> 8-Demethyltetracenomycin C + 2 NADP+ + 2 H2O [EC 1.14.13.200]. Catalysed by tetracenomycin A2 monooxygenase-dioxygenase (tcmG, elmG, K15972).

Biphenyl degradation, biphenyl => 2-oxopent-4-enoate + benzoate (module M00543):
Step 1: Biphenyl <=> cis-2,3-Dihydro-2,3-dihydroxybiphenyl. Reaction R05263: Biphenyl + Oxygen + NADH + H+ <=> cis-2,3-Dihydro-2,3-dihydroxybiphenyl + NAD+ [EC 1.14.12.18]. Catalysed by biphenyl 2,3-dioxygenase subunit alpha (bphAa, bphA1, K08689); biphenyl 2,3-dioxygenase subunit beta (bphAb, bphA2, K15750); biphenyl 2,3-dioxygenase ferredoxin component (bphAc, bphA3, K18087); biphenyl 2,3-dioxygenase ferredoxin reductase component (bphAd, bphA4, K18088). Alternatively: Reaction R05264: Biphenyl + Oxygen + NADPH + H+ <=> cis-2,3-Dihydro-2,3-dihydroxybiphenyl + NADP+ [EC 1.14.12.18]. Catalysed by biphenyl 2,3-dioxygenase subunit alpha (bphAa, bphA1, K08689); biphenyl 2,3-dioxygenase subunit beta (bphAb, bphA2, K15750); biphenyl 2,3-dioxygenase ferredoxin component (bphAc, bphA3, K18087); biphenyl 2,3-dioxygenase ferredoxin reductase component (bphAd, bphA4, K18088).
Step 2: cis-2,3-Dihydro-2,3-dihydroxybiphenyl <=> Biphenyl-2,3-diol. Reaction R05239: cis-2,3-Dihydro-2,3-dihydroxybiphenyl + NAD+ <=> Biphenyl-2,3-diol + NADH + H+ [EC 1.3.1.56]. Catalysed by cis-2,3-dihydrobiphenyl-2,3-diol dehydrogenase (bphB, K08690).
Step 3: Biphenyl-2,3-diol <=> 2-Hydroxy-6-oxo-6-phenylhexa-2,4-dienoate. Reaction R03462: Biphenyl-2,3-diol + Oxygen <=> 2-Hydroxy-6-oxo-6-phenylhexa-2,4-dienoate [EC 1.13.11.39]. Catalysed by biphenyl-2,3-diol 1,2-dioxygenase (bphC, K00462).
Step 4: 2-Hydroxy-6-oxo-6-phenylhexa-2,4-dienoate <=> 2-Hydroxy-2,4-pentadienoate + Benzoate. Reaction R02606: 2-Hydroxy-6-oxo-6-phenylhexa-2,4-dienoate + H2O <=> Benzoate + 2-Hydroxy-2,4-pentadienoate [EC 3.7.1.8]. Catalysed by 2,6-dioxo-6-phenylhexa-3-enoate hydrolase (bphD, K10222).
Step 5: New starting compound: 4-Chlorobiphenyl <=> cis-2,3-Dihydro-2,3-dihydroxy-4'-chlorobiphenyl. Reaction R05261: 4-Chlorobiphenyl + Oxygen + NADH + H+ <=> cis-2,3-Dihydro-2,3-dihydroxy-4'-chlorobiphenyl + NAD+ [EC 1.14.12.18]. Catalysed by biphenyl 2,3-dioxygenase subunit alpha (bphAa, bphA1, K08689); biphenyl 2,3-dioxygenase subunit beta (bphAb, bphA2, K15750); biphenyl 2,3-dioxygenase ferredoxin component (bphAc, bphA3, K18087); biphenyl 2,3-dioxygenase ferredoxin reductase component (bphAd, bphA4, K18088). Alternatively: Reaction R05262: 4-Chlorobiphenyl + Oxygen + NADPH + H+ <=> cis-2,3-Dihydro-2,3-dihydroxy-4'-chlorobiphenyl + NADP+ [EC 1.14.12.18]. Catalysed by biphenyl 2,3-dioxygenase subunit alpha (bphAa, bphA1, K08689); biphenyl 2,3-dioxygenase subunit beta (bphAb, bphA2, K15750); biphenyl 2,3-dioxygenase ferredoxin component (bphAc, bphA3, K18087); biphenyl 2,3-dioxygenase ferredoxin reductase component (bphAd, bphA4, K18088).
Step 6: cis-2,3-Dihydro-2,3-dihydroxy-4'-chlorobiphenyl <=> 2,3-Dihydroxy-4'-chlorobiphenyl. Reaction R05241: cis-2,3-Dihydro-2,3-dihydroxy-4'-chlorobiphenyl + NAD+ <=> 2,3-Dihydroxy-4'-chlorobiphenyl + NADH + H+ [EC 1.3.1.56]. Catalysed by cis-2,3-dihydrobiphenyl-2,3-diol dehydrogenase (bphB, K08690).
Step 7: 2,3-Dihydroxy-4'-chlorobiphenyl <=> 2-Hydroxy-6-oxo-6-(4'-chlorophenyl)-hexa-2,4-dienoate. Reaction R05245: 2,3-Dihydroxy-4'-chlorobiphenyl + Oxygen <=> 2-Hydroxy-6-oxo-6-(4'-chlorophenyl)-hexa-2,4-dienoate [EC 1.13.11.39]. Catalysed by biphenyl-2,3-diol 1,2-dioxygenase (bphC, K00462).
Step 8: 2-Hydroxy-6-oxo-6-(4'-chlorophenyl)-hexa-2,4-dienoate <=> 2-Hydroxy-2,4-pentadienoate + 4-Chlorobenzoate. Reaction R05359: 2-Hydroxy-6-oxo-6-(4'-chlorophenyl)-hexa-2,4-dienoate + H2O <=> 4-Chlorobenzoate + 2-Hydroxy-2,4-pentadienoate [EC 3.7.1.8]. Catalysed by 2,6-dioxo-6-phenylhexa-3-enoate hydrolase (bphD, K10222).

Benzoate degradation, benzoate => catechol / methylbenzoate => methylcatechol (module M00551):
Step 1: Benzoate <=> (1R,6S)-1,6-Dihydroxycyclohexa-2,4-diene-1-carboxylate. Reaction R05621: Benzoate + NADH + H+ + Oxygen <=> (1R,6S)-1,6-Dihydroxycyclohexa-2,4-diene-1-carboxylate + NAD+ [EC 1.14.12.10]. Catalysed by benzoate/toluate 1,2-dioxygenase subunit alpha (benA-xylX, K05549); benzoate/toluate 1,2-dioxygenase subunit beta (benB-xylY, K05550); benzoate/toluate 1,2-dioxygenase reductase component (benC-xylZ, K05784).
Step 2: (1R,6S)-1,6-Dihydroxycyclohexa-2,4-diene-1-carboxylate <=> Catechol. Reaction R00813: (1R,6S)-1,6-Dihydroxycyclohexa-2,4-diene-1-carboxylate + NAD+ <=> Catechol + NADH + CO2 + H+ [EC 1.3.1.25]. Catalysed by dihydroxycyclohexadiene carboxylate dehydrogenase (benD-xylL, K05783).
Step 3: New starting compound: Toluate <=> cis-1,2-Dihydroxy-4-methylcyclohexa-3,5-diene-1-carboxylate. Reaction R05290: Toluate + Oxygen + NADH + H+ <=> cis-1,2-Dihydroxy-4-methylcyclohexa-3,5-diene-1-carboxylate + NAD+ [EC 1.14.12.-]. Catalysed by benzoate/toluate 1,2-dioxygenase subunit alpha (benA-xylX, K05549); benzoate/toluate 1,2-dioxygenase subunit beta (benB-xylY, K05550); benzoate/toluate 1,2-dioxygenase reductase component (benC-xylZ, K05784).
Step 4: cis-1,2-Dihydroxy-4-methylcyclohexa-3,5-diene-1-carboxylate <=> 4-Methylcatechol. Reaction R05292: cis-1,2-Dihydroxy-4-methylcyclohexa-3,5-diene-1-carboxylate + NAD+ <=> 4-Methylcatechol + CO2 + NADH + H+ [EC 1.3.1.67]. Catalysed by dihydroxycyclohexadiene carboxylate dehydrogenase (benD-xylL, K05783).
Step 5: New starting compound: o-Toluate <=> 1,2-Dihydroxy-6-methylcyclohexa-3,5-dienecarboxylate. Reaction R05428: o-Toluate + Oxygen + NADH + H+ <=> 1,2-Dihydroxy-6-methylcyclohexa-3,5-dienecarboxylate + NAD+ [EC 1.14.12.-]. Catalysed by benzoate/toluate 1,2-dioxygenase subunit alpha (benA-xylX, K05549); benzoate/toluate 1,2-dioxygenase subunit beta (benB-xylY, K05550); benzoate/toluate 1,2-dioxygenase reductase component (benC-xylZ, K05784).
Step 6: 1,2-Dihydroxy-6-methylcyclohexa-3,5-dienecarboxylate <=> 2,3-Dihydroxytoluene. Reaction R05314: 1,2-Dihydroxy-6-methylcyclohexa-3,5-dienecarboxylate + NAD+ <=> 2,3-Dihydroxytoluene + NADH + CO2 + H+ [EC 1.3.1.68]. Catalysed by dihydroxycyclohexadiene carboxylate dehydrogenase (benD-xylL, K05783).
Step 7: New starting compound: m-Methylbenzoate <=> 1,6-Dihydroxy-5-methylcyclohexa-2,4-dienecarboxylate. Reaction R05665: m-Methylbenzoate + NADH + Oxygen + H+ <=> 1,6-Dihydroxy-5-methylcyclohexa-2,4-dienecarboxylate + NAD+ [EC 1.14.12.-]. Catalysed by benzoate/toluate 1,2-dioxygenase subunit alpha (benA-xylX, K05549); benzoate/toluate 1,2-dioxygenase subunit beta (benB-xylY, K05550); benzoate/toluate 1,2-dioxygenase reductase component (benC-xylZ, K05784).
Step 8: 1,6-Dihydroxy-5-methylcyclohexa-2,4-dienecarboxylate <=> 2,3-Dihydroxytoluene. Reaction R05309: 1,6-Dihydroxy-5-methylcyclohexa-2,4-dienecarboxylate + NAD+ <=> 2,3-Dihydroxytoluene + CO2 + NADH + H+ [EC 1.3.1.-]. Catalysed by dihydroxycyclohexadiene carboxylate dehydrogenase (benD-xylL, K05783).

Methanogenesis, CO2 => methane (module M00567):
Step 1: CO2 <=> Formylmethanofuran. Reaction R03015: Formylmethanofuran + 2 Oxidized ferredoxin + H2O <=> Methanofuran + 2 Reduced ferredoxin + CO2 + 2 H+ [EC 1.2.7.12]. Catalysed by formylmethanofuran dehydrogenase subunit A (fwdA, fmdA, K00200); formylmethanofuran dehydrogenase subunit B (fwdB, fmdB, K00201); formylmethanofuran dehydrogenase subunit C (fwdC, fmdC, K00202); formylmethanofuran dehydrogenase subunit D (fwdD, fmdD, K00203); 4Fe-4S ferredoxin (fwdH, K00204); 4Fe-4S ferredoxin (fwdF, fmdF, K00205); 4Fe-4S ferredoxin (fwdG, K11260); formylmethanofuran dehydrogenase subunit E (fwdE, fmdE, K11261).
Step 2: Formylmethanofuran <=> 5-Formyl-5,6,7,8-tetrahydromethanopterin. Reaction R03390: Formylmethanofuran + 5,6,7,8-Tetrahydromethanopterin <=> Methanofuran + 5-Formyl-5,6,7,8-tetrahydromethanopterin [EC 2.3.1.101]. Catalysed by formylmethanofuran--tetrahydromethanopterin N-formyltransferase (ftr, K00672).
Step 3: 5-Formyl-5,6,7,8-tetrahydromethanopterin <=> 5,10-Methenyltetrahydromethanopterin. Reaction R03464: 5,10-Methenyltetrahydromethanopterin + H2O <=> 5-Formyl-5,6,7,8-tetrahydromethanopterin + H+ [EC 3.5.4.27]. Catalysed by methenyltetrahydromethanopterin cyclohydrolase (mch, K01499).
Step 4: 5,10-Methenyltetrahydromethanopterin <=> 5,10-Methylenetetrahydromethanopterin. Reaction R04456: 5,10-Methylenetetrahydromethanopterin + Coenzyme F420 + H+ <=> 5,10-Methenyltetrahydromethanopterin + Reduced coenzyme F420 [EC 1.5.98.1]. Catalysed by methylenetetrahydromethanopterin dehydrogenase (mtd, K00319). Alternatively: Reaction R04455: 5,10-Methenyltetrahydromethanopterin + Hydrogen <=> 5,10-Methylenetetrahydromethanopterin + H+ [EC 1.12.98.2]. Catalysed by 5,10-methenyltetrahydromethanopterin hydrogenase (hmd, K13942).
Step 5: 5,10-Methylenetetrahydromethanopterin <=> 5-Methyl-5,6,7,8-tetrahydromethanopterin. Reaction R04464: 5,10-Methylenetetrahydromethanopterin + Reduced coenzyme F420 <=> 5-Methyl-5,6,7,8-tetrahydromethanopterin + Coenzyme F420 [EC 1.5.98.2]. Catalysed by 5,10-methylenetetrahydromethanopterin reductase (mer, K00320).
Step 6: 5-Methyl-5,6,7,8-tetrahydromethanopterin + Coenzyme M => 2-(Methylthio)ethanesulfonate. Reaction R04347: 5-Methyl-5,6,7,8-tetrahydromethanopterin + Coenzyme M + 2 Sodium cation(side 1) <=> 5,6,7,8-Tetrahydromethanopterin + 2-(Methylthio)ethanesulfonate + 2 Sodium cation(side 2) [EC 7.2.1.4]. Catalysed by tetrahydromethanopterin S-methyltransferase subunit A (mtrA, K00577); tetrahydromethanopterin S-methyltransferase subunit B (mtrB, K00578); tetrahydromethanopterin S-methyltransferase subunit C (mtrC, K00579); tetrahydromethanopterin S-methyltransferase subunit D (mtrD, K00580); tetrahydromethanopterin S-methyltransferase subunit E (mtrE, K00581); tetrahydromethanopterin S-methyltransferase subunit F (mtrF, K00582); tetrahydromethanopterin S-methyltransferase subunit G (mtrG, K00583); tetrahydromethanopterin S-methyltransferase subunit H (mtrH, K00584).
Step 7: 2-(Methylthio)ethanesulfonate + Coenzyme B <=> Methane + Coenzyme M 7-mercaptoheptanoylthreonine-phosphate heterodisulfide. Reaction R04541: Coenzyme B + 2-(Methylthio)ethanesulfonate <=> Coenzyme M 7-mercaptoheptanoylthreonine-phosphate heterodisulfide + Methane [EC 2.8.4.1]. Catalysed by methyl-coenzyme M reductase alpha subunit (mcrA, K00399); methyl-coenzyme M reductase beta subunit (mcrB, K00401); methyl-coenzyme M reductase gamma subunit (mcrG, K00402).
Step 8: Coenzyme M 7-mercaptoheptanoylthreonine-phosphate heterodisulfide <=> Coenzyme B + Coenzyme M. Reaction R11931: Coenzyme B + Coenzyme M + 2 Oxidized ferredoxin <=> Coenzyme M 7-mercaptoheptanoylthreonine-phosphate heterodisulfide + 2 Reduced ferredoxin + 2 H+ [EC 1.8.7.3]. Catalysed by heterodisulfide reductase subunit A2 (hdrA2, K03388); heterodisulfide reductase subunit B2 (hdrB2, K03389); heterodisulfide reductase subunit C2 (hdrC2, K03390); heterodisulfide reductase subunit A1 (hdrA1, K22480); heterodisulfide reductase subunit B1 (hdrB1, K22481); heterodisulfide reductase subunit C1 (hdrC1, K22482). Alternatively: Reaction R04540: Coenzyme M 7-mercaptoheptanoylthreonine-phosphate heterodisulfide + Dihydromethanophenazine <=> Coenzyme B + Coenzyme M + Methanophenazine [EC 1.8.98.1]. Catalysed by heterodisulfide reductase subunit D (hdrD, K08264); heterodisulfide reductase subunit E (hdrE, K08265). Alternatively: Reaction R11928: Coenzyme B + Coenzyme M + 2 Coenzyme F420 + 2 Reduced ferredoxin + 2 H+ <=> Coenzyme M 7-mercaptoheptanoylthreonine-phosphate heterodisulfide + 2 Reduced coenzyme F420 + 2 Oxidized ferredoxin [EC 1.8.98.4]. Catalysed by heterodisulfide reductase subunit A2 (hdrA2, K03388); heterodisulfide reductase subunit B2 (hdrB2, K03389); heterodisulfide reductase subunit C2 (hdrC2, K03390). Alternatively: Reaction R11943: Coenzyme B + Coenzyme M + 2 Reduced ferredoxin + 2 H+ <=> Coenzyme M 7-mercaptoheptanoylthreonine-phosphate heterodisulfide + 2 Oxidized ferredoxin + 2 Hydrogen [EC 1.8.98.5]. Catalysed by heterodisulfide reductase subunit A2 (hdrA2, K03388); heterodisulfide reductase subunit B2 (hdrB2, K03389); heterodisulfide reductase subunit C2 (hdrC2, K03390); F420-non-reducing hydrogenase large subunit (mvhA, vhuA, K14126); F420-non-reducing hydrogenase iron-sulfur subunit (mvhD, vhuD, K14127); F420-non-reducing hydrogenase small subunit (mvhG, vhuG, K14128). Alternatively: Reaction R11944: Coenzyme B + Coenzyme M + 2 Reduced ferredoxin + 2 CO2 + 2 H+ <=> Coenzyme M 7-mercaptoheptanoylthreonine-phosphate heterodisulfide + 2 Oxidized ferredoxin + 2 Formate [EC 1.8.98.6]. Catalysed by formate dehydrogenase (coenzyme F420) beta subunit (fdhB, K00125); heterodisulfide reductase subunit A2 (hdrA2, K03388); heterodisulfide reductase subunit B2 (hdrB2, K03389); heterodisulfide reductase subunit C2 (hdrC2, K03390); F420-non-reducing hydrogenase iron-sulfur subunit (mvhD, vhuD, K14127); formate dehydrogenase (coenzyme F420) alpha subunit (fdhA, K22516).

Tylosin biosynthesis, methylmalonyl-CoA + malonyl-CoA => tylactone => tylosin (module M00773):
Step 1: Methylmalonyl-CoA + Malonyl-CoA <=> Tylactone. Reaction R06448: 5 Methylmalonyl-CoA + 2 Malonyl-CoA + (2S)-Ethylmalonyl-CoA + 7 NADPH + 7 H+ <=> 8 CoA + Tylactone + 8 CO2 + 3 H2O + 7 NADP+. Catalysed by tylactone synthase 1 (tylG1, K15988); tylactone synthase 2 (tylG2, K24555); tylactone synthase 3 (tylG3, K24556); tylactone synthase 4 (tylG4, K24557); tylactone synthase 5 (tylG5, K24558).
Step 2: Tylactone <=> 5-O-beta-D-Mycaminosyltylactone. Reaction R06450: Tylactone + dTDP-D-mycaminose <=> 5-O-beta-D-Mycaminosyltylactone + dTDP [EC 2.4.1.316]. Catalysed by tylactone mycaminosyltransferase (tylMII, K15989); tylactone mycaminosyltransferase auxiliary protein (tylMIII, K15990).
Step 3: 5-O-beta-D-Mycaminosyltylactone <=> 20-Oxo-5-O-beta-mycaminosyltylactone. Reaction R06449: 5-O-beta-D-Mycaminosyltylactone + 2 NADPH + 2 Oxygen + 2 H+ <=> 20-Oxo-5-O-beta-mycaminosyltylactone + 2 NADP+ + 3 H2O. Catalysed by cytochrome P450 TylI (tylI, CYP113B, K15992).
Step 4: 20-Oxo-5-O-beta-mycaminosyltylactone <=> 5-O-beta-D-Mycaminosyltylonolide. Reaction R10656: 20-Oxo-5-O-beta-mycaminosyltylactone + 2 Reduced ferredoxin + 2 H+ + Oxygen <=> 5-O-beta-D-Mycaminosyltylonolide + 2 Oxidized ferredoxin + H2O [EC 1.14.15.34]. Catalysed by 20-oxo-5-O-mycaminosyltylactone 23-monooxygenase (tylHI, CYP105L1, K15991).
Step 5: 5-O-beta-D-Mycaminosyltylonolide <=> Demethyllactenocin. Reaction R06451: 5-O-beta-D-Mycaminosyltylonolide + dTDP-6-deoxy-D-allose <=> Demethyllactenocin + dTDP [EC 2.4.1.317]. Catalysed by O-mycaminosyltylonolide 6-deoxyallosyltransferase (tylN, K15993).
Step 6: Demethyllactenocin <=> Demethylmacrocin. Reaction R06452: Demethyllactenocin + dTDP-L-mycarose <=> Demethylmacrocin + dTDP [EC 2.4.1.318]. Catalysed by demethyllactenocin mycarosyltransferase (tylCV, K15994).
Step 7: Demethylmacrocin <=> Macrocin. Reaction R02859: S-Adenosyl-L-methionine + Demethylmacrocin <=> S-Adenosyl-L-homocysteine + Macrocin [EC 2.1.1.102]. Catalysed by demethylmacrocin O-methyltransferase (tylE, K15995).
Step 8: Macrocin <=> Tylosin. Reaction R02858: S-Adenosyl-L-methionine + Macrocin <=> S-Adenosyl-L-homocysteine + Tylosin [EC 2.1.1.101]. Catalysed by macrocin O-methyltransferase (tylF, K15996).

beta-Oxidation, peroxisome, VLCFA (module M00861):
Step 1: (6Z,9Z,12Z,15Z,18Z,21Z)-Tetracosahexaenoyl-CoA => (2E,6Z,9Z,12Z,15Z,18Z,21Z)-Tetracosaheptaenoyl-CoA. Reaction R07934: (6Z,9Z,12Z,15Z,18Z,21Z)-Tetracosahexaenoyl-CoA + Oxygen <=> (2E,6Z,9Z,12Z,15Z,18Z,21Z)-Tetracosaheptaenoyl-CoA + Hydrogen peroxide [EC 1.3.3.6]. Catalysed by acyl-CoA oxidase (ACOX1_3, POX1, K00232).
Step 2: (2E,6Z,9Z,12Z,15Z,18Z,21Z)-Tetracosaheptaenoyl-CoA => (3R,6Z,9Z,12Z,15Z,18Z,21Z)-3-Hydroxytetracosahexaenoyl-CoA. Reaction R07935: (3R,6Z,9Z,12Z,15Z,18Z,21Z)-3-Hydroxytetracosahexaenoyl-CoA <=> (2E,6Z,9Z,12Z,15Z,18Z,21Z)-Tetracosaheptaenoyl-CoA + H2O [EC 4.2.1.119]. Catalysed by (3R)-3-hydroxyacyl-CoA dehydrogenase / 3a,7a,12a-trihydroxy-5b-cholest-24-enoyl-CoA hydratase / enoyl-CoA hydratase 2 (HSD17B4, K12405).
Step 3: (3R,6Z,9Z,12Z,15Z,18Z,21Z)-3-Hydroxytetracosahexaenoyl-CoA => (6Z,9Z,12Z,15Z,18Z,21Z)-3-Oxotetracosahexaenoyl-CoA. Reaction R07936: (3R,6Z,9Z,12Z,15Z,18Z,21Z)-3-Hydroxytetracosahexaenoyl-CoA + NAD+ <=> (6Z,9Z,12Z,15Z,18Z,21Z)-3-Oxotetracosahexaenoyl-CoA + NADH + H+ [EC 1.1.1.-]. Catalysed by (3R)-3-hydroxyacyl-CoA dehydrogenase / 3a,7a,12a-trihydroxy-5b-cholest-24-enoyl-CoA hydratase / enoyl-CoA hydratase 2 (HSD17B4, K12405).
Step 4: (6Z,9Z,12Z,15Z,18Z,21Z)-3-Oxotetracosahexaenoyl-CoA => (4Z,7Z,10Z,13Z,16Z,19Z)-Docosahexaenoyl-CoA. Reaction R07937: (4Z,7Z,10Z,13Z,16Z,19Z)-Docosahexaenoyl-CoA + Acetyl-CoA <=> CoA + (6Z,9Z,12Z,15Z,18Z,21Z)-3-Oxotetracosahexaenoyl-CoA [EC 2.3.1.16, 2.3.1.176]. Catalysed by acetyl-CoA acyltransferase 1 (ACAA1, POT1, K07513); sterol carrier protein 2 (SCP2, SCPX, K08764).
Step 5: New starting compound: (6Z,9Z,12Z,15Z,18Z)-Tetracosapentaenoyl-CoA => (2E,6Z,9Z,12Z,15Z,18Z)-Tetracosahexaenoyl-CoA. Reaction R07950: (6Z,9Z,12Z,15Z,18Z)-Tetracosapentaenoyl-CoA + Oxygen <=> (2E,6Z,9Z,12Z,15Z,18Z)-Tetracosahexaenoyl-CoA + Hydrogen peroxide [EC 1.3.3.6]. Catalysed by acyl-CoA oxidase (ACOX1_3, POX1, K00232).
Step 6: (2E,6Z,9Z,12Z,15Z,18Z)-Tetracosahexaenoyl-CoA => (3R,6Z,9Z,12Z,15Z,18Z)-3-Hydroxytetracosapentaenoyl-CoA. Reaction R07951: (3R,6Z,9Z,12Z,15Z,18Z)-3-Hydroxytetracosapentaenoyl-CoA <=> (2E,6Z,9Z,12Z,15Z,18Z)-Tetracosahexaenoyl-CoA + H2O [EC 4.2.1.119]. Catalysed by (3R)-3-hydroxyacyl-CoA dehydrogenase / 3a,7a,12a-trihydroxy-5b-cholest-24-enoyl-CoA hydratase / enoyl-CoA hydratase 2 (HSD17B4, K12405).
Step 7: (3R,6Z,9Z,12Z,15Z,18Z)-3-Hydroxytetracosapentaenoyl-CoA => (6Z,9Z,12Z,15Z,18Z)-3-Oxotetracosapentaenoyl-CoA. Reaction R07952: (3R,6Z,9Z,12Z,15Z,18Z)-3-Hydroxytetracosapentaenoyl-CoA + NAD+ <=> (6Z,9Z,12Z,15Z,18Z)-3-Oxotetracosapentaenoyl-CoA + NADH + H+ [EC 1.1.1.-]. Catalysed by (3R)-3-hydroxyacyl-CoA dehydrogenase / 3a,7a,12a-trihydroxy-5b-cholest-24-enoyl-CoA hydratase / enoyl-CoA hydratase 2 (HSD17B4, K12405).
Step 8: (6Z,9Z,12Z,15Z,18Z)-3-Oxotetracosapentaenoyl-CoA => (4Z,7Z,10Z,13Z,16Z)-Docosapentaenoyl-CoA. Reaction R07953: (4Z,7Z,10Z,13Z,16Z)-Docosapentaenoyl-CoA + Acetyl-CoA <=> CoA + (6Z,9Z,12Z,15Z,18Z)-3-Oxotetracosapentaenoyl-CoA [EC 2.3.1.16, 2.3.1.176]. Catalysed by acetyl-CoA acyltransferase 1 (ACAA1, POT1, K07513); sterol carrier protein 2 (SCP2, SCPX, K08764).

Heme biosynthesis, animals and fungi, glycine => heme (module M00868):
Step 1: Glycine <=> 5-Aminolevulinate. Reaction R00830: Succinyl-CoA + Glycine <=> 5-Aminolevulinate + CoA + CO2 [EC 2.3.1.37]. Catalysed by 5-aminolevulinate synthase (ALAS, K00643).
Step 2: 5-Aminolevulinate <=> Porphobilinogen. Reaction R00036 (hemB), as in step 4 of module M00121.
Step 3: Porphobilinogen <=> Hydroxymethylbilane. Reaction R00084 (hemC), as in step 5 of module M00121.
Step 4: Hydroxymethylbilane <=> Uroporphyrinogen III. Reaction R03165 (hemD, cobA-hemD, hemDX), as in step 6 of module M00121.
Step 5: Uroporphyrinogen III <=> Coproporphyrinogen III. Reaction R03197 (hemE), as in step 7 of module M00121.
Step 6: Coproporphyrinogen III <=> Protoporphyrinogen IX. Reaction R03220 (CPOX), as in step 8 of module M00121.
Step 7: Protoporphyrinogen IX <=> Protoporphyrin. Reaction R03222 (PPOX), as in step 9 of module M00121.
Step 8: Protoporphyrin <=> Heme. Reaction R00310 (hemH), as in step 10 of module M00121.

Siroheme biosynthesis, glutamyl-tRNA => siroheme (module M00846):
Step 1: L-Glutamyl-tRNA(Glu) <=> (S)-4-Amino-5-oxopentanoate. Reaction R04109 (hemA), as in step 2 of module M00121.
Step 2: (S)-4-Amino-5-oxopentanoate <=> 5-Aminolevulinate. Reaction R02272 (hemL), as in step 3 of module M00121.
Step 3: 5-Aminolevulinate <=> Porphobilinogen. Reaction R00036 (hemB), as in step 4 of module M00121.
Step 4: Porphobilinogen <=> Hydroxymethylbilane. Reaction R00084 (hemC), as in step 5 of module M00121.
Step 5: Hydroxymethylbilane <=> Uroporphyrinogen III. Reaction R03165 (hemD, cobA-hemD, hemDX), as in step 6 of module M00121.
Step 6: Uroporphyrinogen III <=> Precorrin 2. Reaction R03194 (MET1, cysG, cobA, hemX, cobA-hemD, hemDX), as in step 1 of module M00924.
Step 7: Precorrin 2 <=> Sirohydrochlorin. Reaction R03947 (cysG, MET8, sirC), as in step 2 of module M00924.
Step 8: Sirohydrochlorin <=> Siroheme. Reaction R02864: Siroheme + 2 H+ <=> Fe2+ + Sirohydrochlorin [EC 4.99.1.4]. Catalysed by uroporphyrin-III C-methyltransferase / precorrin-2 dehydrogenase / sirohydrochlorin ferrochelatase (cysG, K02302); precorrin-2 dehydrogenase / sirohydrochlorin ferrochelatase (MET8, K02304); sirohydrochlorin ferrochelatase (sirB, K03794).

Pentalenolactone biosynthesis, farnesyl-PP => pentalenolactone (module M00819):
Step 1: trans,trans-Farnesyl diphosphate <=> Pentalenene. Reaction R02305: trans,trans-Farnesyl diphosphate <=> Pentalenene + Diphosphate [EC 4.2.3.7]. Catalysed by pentalenene synthase (ptlA, K12250).
Step 2: Pentalenene <=> Pentalen-13-al. Reaction R09814: Pentalenene + 4 Reduced ferredoxin + 4 H+ + 2 Oxygen <=> Pentalen-13-al + 4 Oxidized ferredoxin + 3 H2O [EC 1.14.15.32]. Catalysed by pentalenene oxygenase (ptlI, CYP183A, K15907).
Step 3: Reaction R11315: Pentalen-13-al <=> 1-Deoxypentalenate.
Step 4: 1-Deoxypentalenate <=> 1-Deoxy-11beta-hydroxypentalenate. Reaction R10157: 1-Deoxypentalenate + 2-Oxoglutarate + Oxygen <=> 1-Deoxy-11beta-hydroxypentalenate + Succinate + CO2 [EC 1.14.11.35]. Catalysed by 1-deoxypentalenic acid 11beta-hydroxylase (pntH, ptlH, K18056).
Step 5: 1-Deoxy-11beta-hydroxypentalenate <=> 1-Deoxy-11-oxopentalenate. Reaction R10156: 1-Deoxy-11beta-hydroxypentalenate + NAD+ <=> 1-Deoxy-11-oxopentalenate + NADH + H+ [EC 1.1.1.340]. Catalysed by 1-deoxy-11beta-hydroxypentalenate dehydrogenase (ptlF, K17747).
Step 6: 1-Deoxy-11-oxopentalenate <=> Pentalenolactone D. Reaction R10154: 1-Deoxy-11-oxopentalenate + NADPH + H+ + Oxygen <=> Pentalenolactone D + NADP+ + H2O [EC 1.14.13.170]. Catalysed by pentalenolactone D synthase (pntE, penE, K18091).
Step 7: Pentalenolactone D <=> Pentalenolactone F. Reaction R10145: Pentalenolactone D + 2 2-Oxoglutarate + 2 Oxygen <=> Pentalenolactone F + 2 Succinate + 2 CO2 + H2O [EC 1.14.11.36]. Catalysed by pentalenolactone F synthase (pntD, penD, K18057).
Step 8: Pentalenolactone F <=> Pentalenolactone. Reaction R10162: Pentalenolactone F + Oxygen + 2 Reduced ferredoxin + 2 H+ <=> Pentalenolactone + 2 Oxidized ferredoxin + 2 H2O [EC 1.14.19.8]. Catalysed by pentalenolactone synthase (penM, pntM, K17476).

Arginine biosynthesis, glutamate => acetylcitrulline => arginine (module M00845):
Step 1: L-Glutamate <=> N-Acetyl-L-glutamate. Reaction R00259: Acetyl-CoA + L-Glutamate <=> CoA + N-Acetyl-L-glutamate [EC 2.3.1.1]. Catalysed by amino-acid N-acetyltransferase (ARG2, K00618); amino-acid N-acetyltransferase (argA, K00619); glutamate N-acetyltransferase / amino-acid N-acetyltransferase (argJ, K00620); N-acetylglutamate synthase (NAGS, K11067); argininosuccinate lyase / amino-acid N-acetyltransferase (argHA, K14681); amino-acid N-acetyltransferase (argAB, K14682); N-acetylglutamate synthase (K22476); N-acetylglutamate synthase (argO, K22477); bifunctional N-acetylglutamate synthase/kinase (K22478).
